Ring finger protein 20 (gene RNF20, UniProt Q5VTR2, HMDBP09296)

Organism: Homo sapiens
Type: enzyme
EC: 2.3.2.27
General function: Replication, recombination and repair

Associated metabolites:
Adenosine monophosphate; Pyrophosphate; Adenosine triphosphate; Phosphate

References:
PMID 12477932